visually outlines the RAS/microRNAs (miRNAs) pathway in cancer metastasis, emphasizing the pivotal role of the Ras signaling pathway, particularly in tumor initiation and metastasis
MiRNAs as new potential biomarkers and therapeutic targets in brain metastasis. Ozal Beylerli, et al. Noncoding RNA Res. 2024 Sep;9(3). PMC10987301, F3

visually outlines the RAS/microRNAs (miRNAs) pathway in cancer metastasis, emphasizing the pivotal role of the Ras signaling pathway, particularly in tumor initiation and metastasis. In specific cancer types such as lung and breast cancer, the control of oncogenic RAS may be influenced by miRNAs. This is noteworthy since these cancers frequently display simultaneous dysregulation of RAS signaling and altered miRNA activity. MiRNAs function as crucial participants, either as oncogenes or tumor suppressors, guiding the progression of cancer and the intricate processes involved in metastasis, including the dissemination from primary tumors to the brain

Text mining of the figure suggests these Homo sapiens genes: RALGDS, GRB2, PDK1, RASSF1
